Curated chemical-gene interactions, Comparative Toxicogenomics Database
Organism: Bos taurus

Interactions in context:
- the compound affects the reaction [SLC5A6 results in increased uptake of Biotin] (PMID 16033951)

Effects on cell and tissue processes:
- Diltiazem inhibits the reaction [the compound inhibits the reaction [Ruthenium Red results in decreased release of sequestered calcium ion into cytosol]], in Adrenal Medulla, Mitochondria (PMID 7540145)
- Nitrendipine inhibits the reaction [the compound inhibits the reaction [Ruthenium Red results in decreased release of sequestered calcium ion into cytosol]], in Adrenal Medulla, Mitochondria (PMID 7540145)
- the compound inhibits the reaction [Ruthenium Red results in decreased release of sequestered calcium ion into cytosol], in Adrenal Medulla, Mitochondria (PMID 7540145)

Compound: Sodium Chloride (MeSH D012965)
